# quinidine
Type: natural product, approved drug

Targets:
- K2P10.1 [Kcnk10] (channel blocker; rat; PMID 12122143)
- K2P16.1 [KCNK16] (channel blocker; human; PMID 11263999)
- K2P18.1 (channel blocker)
- K2P5.1 [KCNK5] (channel blocker; human; PMID 14985088)
- K2P6.1 [Kcnk6] (channel blocker; rat; PMID 10887187)
- KCa5.1 [KCNU1] (channel blocker; human; PMID 26381170)
- KCa5.1 [Kcnu1] (channel blocker; mouse; PMID 19934650, 26045093)
- KNa1.1 [KCNT1] (channel blocker, antagonist; human; PMID 24591078)
- KNa1.1 [Kcnt1] (channel blocker; pIC50 4.0; rat; PMID 16876206, 14684870)
- KNa1.2 [Kcnt2] (channel blocker, inhibition; rat; PMID 14684870)
- Kv10.1 [KCNH1] (channel blocker; pIC50 5.8; human; PMID 11943152)
- Kv10.2 [KCNH5] (channel blocker, pore blocker; pIC50 3.8; human; PMID 15102940)
- Kv1.4 [Kcna4] (channel blocker; pIC50 3.7; rat; PMID 7589202)
- Kv1.5 [KCNA5] (channel blocker; pKd 5.2; human; PMID 1538710)
- Kv1.7 [KCNA7] (channel blocker; pKd 4.8; human; PMID 11896454)
- Kv4.2 [Kcnd2] (channel blocker; pIC50 4.9; rat; PMID 12721103)
- Nav1.5 [Scn5a] (channel blocker, pore blocker; pIC50 4.4-5.0; rat; PMID 2546048, 8301556)
- Plasma membrane monoamine transporter [SLC29A4] (inhibitor, inhibition, non-selective; pKi 4.6; human; PMID 16099839, 27506881)
- VRAC (channel blocker, non-selective; human)